Organism: Pongo abelii (Sumatran orangutan) (Pongo pygmaeus abelii)

Sub-pathway: xanthine from guanine
Step 1 of 1: Guanine deaminase, gene GDA, UniProt Q5RAV9, EC 3.5.4.3
  guanine + H2O + H(+) = xanthine + NH4(+) [RHEA:14665]
  Cofactors: Zn(2+)
  Function: Catalyzes the hydrolytic deamination of guanine, producing xanthine and ammonia.
  Evidence for the pathway: by similarity

Pathway: guanine degradation (purine metabolism) in Pongo abelii (Sumatran orangutan) (Pongo pygmaeus abelii).
